Regulon: IscR regulon
Species: Bryantella formatexigens DSM 14469
Database: RegPrecise 3
Biological process: Iron-sulfur cluster biogenesis
Effector: Iron-sulfur cluster redox state
Regulator family: Rrf2
Regulator locus tag: BRYFOR_01246
Regulog: IscR - Clostridia-3
Regulator type: Transcription factor
Regulation mode: repressor
Size: 4 genes in 1 operons
Method: comparative genomics reconstruction; positions are relative to the first gene's start codon

Regulated operons:
Operon iscR-iscS-iscU-trmU
  Site: AGAAATCCGAGTAATTTAGTAGGATTTAA at -53 (score 6.2)
  iscR (BRYFOR_01246): Iron-sulfur cluster assembly transcription factor IscR
  iscS (BRYFOR_01247): Cysteine desulfurase (EC 2.8.1.7)
  iscU (BRYFOR_01248): Iron-sulfur cluster assembly scaffold protein IscU/NifU-like
  trmU (BRYFOR_01249): tRNA (5-methylaminomethyl-2-thiouridylate)-methyltransferase (EC 2.1.1.61)
